Starch and sucrose metabolic pathways under salt stress conditions
Transcriptome Analysis of the Salt-Treated Actinidia deliciosa (A. Chev.) C. F. Liang and A. R. Ferguson Plantlets. Jiexin Wu, et al. Curr Issues Mol Biol. 2023 May;45(5). PMC10217562, F7

Starch and sucrose metabolic pathways under salt stress conditions. Red box, up-regulated genes; green box, down-regulated genes; black box, no change in expression level compared to control. White in the box, no expression detected; blue, expression detected.

Automatic matches of the figure's words to Homo sapiens gene names (unchecked): OPRD1, SLC44A4, ADCY10, UGP2, DGCR2, ABCB6, WDTC1, CUX1, NPPA, SMN1
